Organism: Streptomyces coelicolor (strain ATCC BAA-471 / A3(2) / M145)

Sub-pathway: L-homocysteine from S-adenosyl-L-homocysteine
Step 1 of 1: Adenosylhomocysteinase, gene ahcY (SCO3023), UniProt Q9KZM1, EC 3.13.2.1
  S-adenosyl-L-homocysteine + H2O = L-homocysteine + adenosine [RHEA:21708]
  Cofactors: NAD(+)
  Location: Cytoplasm
  Function: May play a key role in the regulation of the intracellular concentration of adenosylhomocysteine.
  Evidence for the pathway: by sequence model

Pathway: L-homocysteine biosynthesis (amino-acid biosynthesis) in Streptomyces coelicolor (strain ATCC BAA-471 / A3(2) / M145).
